Isoleucyl-tRNA synthetase (ileS, b0026, UniProt P00956); also called Isoleucine--tRNA ligase, IleRS

Organism: Escherichia coli K-12 MG1655
EC: 6.1.1.5
Location: Cytoplasm
General function: Involved in nucleotide binding
Specific function: Catalyzes the attachment of isoleucine to tRNA(Ile). As IleRS can inadvertently accommodate and process structurally similar amino acids such as valine, to avoid such errors it has two additional distinct tRNA(Ile)-dependent editing activities. One activity is designated as 'pretransfer' editing and involves the hydrolysis of activated Val-AMP. The other activity is designated 'posttransfer' editing and involves deacylation of mischarged Val-tRNA(Ile)

Reactions:
Adenosine triphosphate + L-Isoleucine + tRNA(Ile) <=> Adenosine monophosphate + L-Isoleucyl-tRNA(Ile) + Pyrophosphate
Adenosine triphosphate + L-Isoleucine + tRNA(Ile) <=> Adenosine monophosphate + Pyrophosphate + L-Isoleucyl-tRNA(Ile)
L-Isoleucine + Adenosine triphosphate + Hydrogen ion + tRNA(Ile) => L-Isoleucyl-tRNA(Ile) + Adenosine monophosphate + Pyrophosphate
Adenosine triphosphate + L-Isoleucine + tRNA(Ile) => Adenosine monophosphate + Pyrophosphate + L-isoleucyl-tRNA(Ile)

Pathways:
Aminoacyl-tRNA biosynthesis (ec00970); Valine, leucine and isoleucine biosynthesis (ec00290)

Metabolites:
Adenosine monophosphate; Adenosine triphosphate; Hydrogen ion; L-Isoleucine; Pyrophosphate

Gene Ontology:
Component: cell part; cytoplasm; intracellular part
Function: adenyl nucleotide binding; adenyl ribonucleotide binding; aminoacyl-tRNA ligase activity; ATP binding; binding; catalytic activity; isoleucine-tRNA ligase activity; ligase activity; ligase activity, forming aminoacyl-tRNA and related compounds; ligase activity, forming carbon-oxygen bonds; nucleoside binding; nucleotide binding; purine nucleoside binding
Process: biosynthetic process; cellular macromolecule biosynthetic process; cellular macromolecule metabolic process; isoleucyl-tRNA aminoacylation; macromolecule biosynthetic process; macromolecule metabolic process; metabolic process; ncRNA metabolic process; RNA metabolic process; translation; tRNA aminoacylation; tRNA aminoacylation for protein translation; tRNA metabolic process

References:
PMID 12515858, PMID 11782529, PMID 9278503, PMID 3282306, PMID 16738553, PMID 11864608, PMID 10889024, PMID 6374664, PMID 2985604, PMID 10549284, PMID 9554847, PMID 6390679, PMID 7929087, PMID 6378662, PMID 1630901, PMID 18723842